Kinetic measurements of one enzymatic reaction
Homo sapiens: ornithine carbamoyltransferase (EC 6.3.4.16 2.1.3.3).
  - forward direction; rate law Michaelis-Menten; pH 7.4, 24 °C; concentration(Hydrogencarbonate) 0.0125 M, concentration(NH3) 0.005 M, Km(L-Ornithine) 0.0056 M, specific concentration(N-Acetyl-L-glutamate) 5.8e-07 mol g^-1, concentration(L-Ornithine) 0 to 0.02 M, Vmax 7.167e-08 mol s^-1 g^-1
  - forward direction; rate law Michaelis-Menten; pH 7.4, 24 °C; Km(L-Ornithine) 0.05 M, concentration(L-Ornithine) 0 to 0.02 M, concentration(Hydrogencarbonate) 0.0125 M, Vmax 4.167e-07 mol s^-1 g^-1, specific concentration(N-Acetyl-L-glutamate) 1.16e-06 mol g^-1, concentration(NH3) 0.005 M
  - forward direction; rate law Michaelis-Menten; pH 7.4, 24 °C; concentration(NH3) 0.005 M, Km(L-Ornithine) 0.013 M, concentration(Hydrogencarbonate) 0.0125 M, Vmax 2.5e-07 mol s^-1 g^-1, concentration(L-Ornithine) 0.002 to 0.02 M, specific concentration(N-Acetyl-L-glutamate) 7.6e-07 mol g^-1
Homo sapiens: ornithine carbamoyltransferase (EC 6.3.4.16 2.1.3.3), CPS1 (P31327), OTC (P00480). Source: Biochemical analysis of decreased ornithine transport activity in the liver mitochondria from patients with hyperornithinemia, hyperammonemia and homocitrullinuria (PMID 3334877).
  - forward direction; tissue liver; activated by N-Acetyl-L-glutamate; rate law Michaelis-Menten; pH 7.4, 24 °C; Vmax 1.8e-07 ± 2.5e-08 mol s^-1 g^-1, specific concentration(N-Acetyl-L-glutamate) 9.4e-07 ± 4.1e-07 mol g^-1, concentration(Hydrogencarbonate) 0.0125 M, concentration(NH3) 0.005 M, Km(L-Ornithine) 8e-05 ± 1e-05 M, concentration(L-Ornithine) 0 to 0.005 M

Reaction: 2 ATP + NH3 + L-Ornithine + Hydrogencarbonate <-> 2 ADP + 2 Phosphate + H2O + L-Citrulline (SABIO-RK)